CACNG7
Organism: Homo sapiens
Identifier: P62955
Protein name: Voltage-dependent calcium channel gamma-7 subunit

Regulation collected from pathway and interaction resources:
- Signalling regulators without a cited paper, each activates CACNG7: CNR1 [Wang]
- Signalling regulators without a cited paper, each inhibits CACNG7: STX1A [Wang]
- E2F4 (Transcription factor E2F4) regulates transcription of CACNG7 [HTRIdb; PMID 17531812]

Intercellular roles and location: cell surface, intracellular, ion channel, plasma membrane, transmembrane, transporter